L-tryptophan biosynthesis in Actinobacillus pleuropneumoniae serotype 7 (strain AP76)

Class: Amino-acid biosynthesis

Sub-pathway: L-tryptophan from chorismate
Step 2 of 5: Anthranilate phosphoribosyltransferase, gene trpD (APP7_1223), UniProt B3GY52, EC 2.4.2.18
  N-(5-phospho-beta-D-ribosyl)anthranilate + diphosphate = 5-phospho-alpha-D-ribose 1-diphosphate + anthranilate [RHEA:11768]
  Cofactors: Mg(2+)
  Function: Catalyzes the transfer of the phosphoribosyl group of 5-phosphorylribose-1-pyrophosphate (PRPP) to anthranilate to yield N-(5'-phosphoribosyl)-anthranilate (PRA).
  Evidence for the pathway: by sequence model
Step 5 of 5: Tryptophan synthase alpha chain, gene trpA (APP7_0547), UniProt B3GX47, EC 4.2.1.20
  (1S,2R)-1-C-(indol-3-yl)glycerol 3-phosphate + L-serine = D-glyceraldehyde 3-phosphate + L-tryptophan + H2O [RHEA:10532]
  Function: The alpha subunit is responsible for the aldol cleavage of indoleglycerol phosphate to indole and glyceraldehyde 3-phosphate.
  Evidence for the pathway: by sequence model
Step 5 of 5: Tryptophan synthase beta chain, gene trpB (APP7_0546), UniProt B3GX46, EC 4.2.1.20
  (1S,2R)-1-C-(indol-3-yl)glycerol 3-phosphate + L-serine = D-glyceraldehyde 3-phosphate + L-tryptophan + H2O [RHEA:10532]
  Cofactors: pyridoxal 5'-phosphate
  Evidence for the pathway: by sequence model
